Organism: Thermosynechococcus vestitus (strain NIES-2133 / IAM M-273 / BP-1)

Sub-pathway: pyridoxine 5'-phosphate from D-erythrose 4-phosphate
Step 4 of 5: 4-hydroxythreonine-4-phosphate dehydrogenase, gene pdxA (tll2045), UniProt Q8DHB4, EC 1.1.1.262
  4-(phosphooxy)-L-threonine + NAD(+) = 3-amino-2-oxopropyl phosphate + CO2 + NADH [RHEA:32275]
  Cofactors: a divalent metal cation
  Location: Cytoplasm
  Function: Catalyzes the NAD(P)-dependent oxidation of 4-(phosphooxy)-L-threonine (HTP) into 2-amino-3-oxo-4-(phosphooxy)butyric acid which spontaneously decarboxylates to form 3-amino-2-oxopropyl phosphate (AHAP).
  Evidence for the pathway: by sequence model
Step 5 of 5: Pyridoxine 5'-phosphate synthase, gene pdxJ (tlr0838), UniProt Q8DKM1, EC 2.6.99.2
  3-amino-2-oxopropyl phosphate + 1-deoxy-D-xylulose 5-phosphate = pyridoxine 5'-phosphate + phosphate + 2 H2O + H(+) [RHEA:15265]
  Location: Cytoplasm
  Function: Catalyzes the complicated ring closure reaction between the two acyclic compounds 1-deoxy-D-xylulose-5-phosphate (DXP) and 3-amino-2-oxopropyl phosphate (1-amino-acetone-3-phosphate or AAP) to form pyridoxine 5'-phosphate (PNP) and inorganic phosphate.
  Evidence for the pathway: by sequence model

Pathway: pyridoxine 5'-phosphate biosynthesis (cofactor biosynthesis) in Thermosynechococcus vestitus (strain NIES-2133 / IAM M-273 / BP-1).
